A KEGG ortholog group

## Pathways
Bacterial secretion system (map03070)

## Modules
EHEC/EPEC pathogenicity signature, T3SS and effectors (M00542)
Xanthomonas spp. pathogenicity signature, T3SS and effectors (M00660)

## Functional classification
KEGG Orthology (KO) > Brite Hierarchies > Protein families: signaling and cellular processes > Secretion system
Secretion system > Type III secretion system > Type III secretion core apparatus

Name of this ortholog: type III secretion protein J
KEGG ortholog K03222
Symbol: yscJ, sctJ, hrcJ, ssaJ

## Genes in model organisms
Pseudomonas aeruginosa PAO1: pscJ

## Cross-references
COG: COG4669
TC: 3.A.6.1 3.A.6.3

## References
Deng WL and Huang HC. Cellular locations of Pseudomonas syringae pv. syringae HrcC and HrcJ proteins, required for harpin secretion via the type III pathway. J Bacteriol 181:2298-301 (1999) doi:10.1128/JB.181.7.2298-2301.1999
Michiels T et al. Analysis of virC, an operon involved in the secretion of Yop proteins by Yersinia enterocolitica. J Bacteriol 173:4994-5009 (1991) PMID:1860816
